Pathway figure: Extra-ribosomal functions of two RPs activating the NF-kB pathway during viral infection
Paper: The Influence of Extra-Ribosomal Functions of Eukaryotic Ribosomal Proteins on Viral Infection. Zhongwei Zhao, et al. Biomolecules. 2024 Dec;14(12). PMC11674327, F1
Text mining of the figure suggests these Homo sapiens genes: RPL13, SMARCA5, RPSA

Caption: The extra-ribosomal functions of two RPs activating the NF-kB pathway during viral infection. (i). During FMDV infection, eL13/RPL13 induces and activates the promoters of NF-κB and downstream IFN-β genes, which mediates the transcription and secretion of the relevant antiviral cytokines IFN-β and IL-6. (ii). By directly interacting with HSV-1 DNA or IAV RNA, the uS2/RPSA is phosphorylated. Then, the phosphorylated uS2/RPSA is associated with SMARCA5 to increase the recruitment of the activated NF-κB p65 subunit to the promoters of specific proinflammatory cytokine genes, accelerating their transcriptional upregulation, and improves chromatin accessibility at inflammatory gene promoters. (Produced using Figdraw 2.0)
